AIMP1: innate immunity interactions
Curated in InnateDB. Organism: Homo sapiens.

AIMP1 interacts with HSP90B1 (physical association). coimmunoprecipitation, myeloblast, promyelocytic leukemia cell line, PMID 20510162; affinity chromatography technology, PMID 20510162
AIMP1 interacts with MAPK8 (phosphorylation reaction). in-gel kinase assay, PMID 20510162
APP interacts with AIMP1 (physical association). protein array, PMID 21832049